a holo acp domain within [HctD PKS] (cpd48753) in ModelSEED biochemistry

formula C11H21N2O7PRS, charge -2; SMILES *[NH2+][C@@H](COP(=O)([O-])OCC(C)(C)[C@@H](O)C(=O)NCCC(=O)NCCS)C(*)=O

MetaCyc HctD-ACP-Domain

Formed in:
- 2,3-dihydroxy-3-methylbutanoyl-[PCP1 domain within HctE NRPS] + a 7,7-dichloro-3-hydroxyl-2-methyloctanoyl-[acp domain within HctD PKS] <=> a holo acp domain within [HctD PKS] + 2-[(7,7-dichloro-3-hydroxy-2-methyloctanoyl)oxy]-3-hydroxy-3-methylbutanoyl-[PCP1 domain within HctE NRPS] (rxn57978)
Consumed in:
- NADPH + S-Adenosyl-L-methionine + 2 H+ + Malonyl-CoA + a 5,5-dichlorohexanoyl-[acp] + a holo acp domain within [HctD PKS] <=> NADP + CoA + CO2 + S-Adenosyl-homocysteine + ACP + a 7,7-dichloro-3-hydroxyl-2-methyloctanoyl-[acp domain within HctD PKS] (rxn58035)